pyochelin biosynthetic protein PchG (pchG, PA4224)

Organism: Pseudomonas aeruginosa PAO1
Location: Cytoplasmic
General function: transport
Specific function: oxidoreductase activity